C1QBP: pathway-derived functional interactions
Reactome functional interaction network. Organism: Homo sapiens.

C1QBP acts on [catalysis] F12.
C1QBP is acted on by [activation, same complex, shared input] KNG1.
C1QBP is acted on by [catalysis] PRCP.
C1QBP is acted on by [expression control] CTCF.
C1QBP is functionally linked, without direction, to [same complex, shared input] CDKN2A, KLKB1.